Organism: Pseudomonas aeruginosa PAO1
Source: RegPrecise 3
Regulator type: RNA regulatory element
Size: 3 genes in 1 operons
Method: comparative genomics reconstruction; positions are relative to the first gene's start codon

Regulated operons:
Operon ribE2-ribBA-ribH
  Element: GTAACGTTCTCAGGG... at -347 (score 95.3)
  ribE2 (PA4055): Riboflavin synthase alpha chain (EC 2.5.1.9)
  ribBA (PA4054): 3,4-dihydroxy-2-butanone 4-phosphate synthase / GTP cyclohydrolase II (EC 3.5.4.25)
  ribH (PA4053): 6,7-dimethyl-8-ribityllumazine synthase (EC 2.5.1.9)

Regulon: FMN regulon
Biological process: Riboflavin biosynthesis
Effector: Flavin mononucleotide
Regulator family: RF00050
Regulog: FMN - Pseudomonadaceae
